The Chloroplast Envelope Protein Translocase (CEPT or Tic-Toc) Family (TC 3.A.9)
============================================================

Transporter Classification Database family. Class 3: Primary Active Transporters; subclass 3.A: P-P-bond-hydrolysis-driven transporters. Superfamily: or Tic-Toc ATP-dependent Clp Protease (Clp) Superfamily.

The vast majority of chloroplast proteins are encoded within the nucleus of the plant or algal cell. These proteins are made as preproteins on cytoplasmic ribosomes and are then targeted to the appropriate organellar subcompartment. Some of the proteins that comprise the translocation apparatus in the envelope and thylakoid membranes of the chloroplast have been identified. A single assembly is thought to catalyze translocation across the two-membrane envelope, and the protein components of the envelope that have been identified and sequenced appear to be unique. By contrast, translocation across the thylakoid membrane may occur via three or four pathways. One of these pathways involves ATP hydrolysis and proteins of the Type II general secretory pathway (IISP; TC #3.A.5). The SecY-dependent thylakoid membrane translocase is therefore not part of the translocase included under TC #3.A.9. A second thylakoid membrane translocase is GTP-dependent and includes proteins homologous to eukaryotic and bacterial signal recognition particles (SRP). This system probably uses the SecY system as described under TC #3.A.5. A third transthylakoid membrane translocation pathway is pmf-dependent but ATP- and GTP-independent. This is the Tat or VSP (TC #2.A.64) system. The basis for accurate targeting of multi-transmembrane-domain proteins to specific chloroplast membranes has been reviewed (Rolland et al. 2017).

Preproteins are normally recognized at the outer envelope and translocated in a single step across the outer and inner membranes through contact zones where the two membranes are maintained in close apposition. The targeting signal for envelope translocation is in the N-terminal bipartite 'transit sequence.' The N- and C-terminal portions of this sequence contain chloroplastic and intraorganellar targeting information, respectively. Translocation to the stroma occurs in at least two steps and requires the hydrolysis of both ATP and GTP. Subsequently, the transit sequence is removed in the stromal compartment. The determinants for stop-transfer and post-import pathways for protein targeting to the chloroplast inner envelope membrane have been analyzed (Viana et al., 2010). The metabolic redox state of the chloroplast regulates the import of preproteins (Balsera et al., 2010). The PetD subunit of the cytochrome b 6 f complex integrates into the thylakoid membrane in a post-translational and an SRP-dependent process that requires the formation of the cpSRP-cpFtsY-ALB3-PetD complex (Króliczewski et al. 2017).

In addition to chaperone proteins, four proteins of the outer membrane (TOC) and seven proteins in and associated with the inner membrane (TIC) of the chloroplast envelope import apparatus have been identified. The main Toc proteins (Toc(IAP)34/36), Toc(IAP)75 and Toc(IAP)86/159 or 160) are believed to form a recognition and translocation complex in the outer membrane (Becker et al., 2004; Tu et al., 2004; Wallas et al., 2003). IAP34/36 and IAP86/160 are related to each other in sequence and possess cytoplasmically exposed GTP-binding sites. They are receptor GTPases. IAP34/36 and IAP86/160 each represent a single gene product. The ratio of Toc75:Toc34:Toc159 is 3:3:1 (Kikuchi et al., 2006). The protein translocons of plastid envelopes in roots and leaves include constituents of both the Tics and the Tocs that are tissue specific (Vojta et al., 2004). While the Tic proteins appear to be relatively stable, several Toc subunits seem to have a high rate of turnover (Vojta et al., 2004). Chloroplast envelope biogenesis and cyanobacterial envelope biogenesis have been compared (Day and Theg 2018). The structure of a TOC-TIC supercomplex spanning two chloroplast envelope membranes has been solved (Jin et al. 2022).

A. thaliana has two homologues of Toc159 (atToc120 and atToc132) that may serve as receptors for alternative Toc159-independent import pathways. Toc75 (also called OEP75) forms an outer membrane porin consisting largely of β-structure that may serve as the outer membrane protein-conducting channel. It is distantly related to Gram-negative bacterial outer membrane proteins of the two-partner secretion (TPS) family (TC #1.B.20). Toc75 has one sequenced homologue in the blue green bacterium, Synechocystis (22% sequence identity). The Synechocystis protein is located in the outer membrane of the cyanobacterium and forms a voltage-gated, high conductance channel with high affinity for polyamines and peptides in reconstituted liposomes, and Toc34/36 and Toc86/160 have sequenced homologues from several plants. They also have distant homologues in bacteria and slime molds. Toc75 of the pea chloroplast and alr2269 of Nostoc PCC7120, which are homologous throughout their lengths, consist of two domains. The N-terminal domains function in recognition and complex assembly while the C-terminal domains provide the β-barrel pore. The pore is modulated by the N-terminal domain (Ertel et al., 2005).

The TOC core complex consists of Toc34, Toc75 and Toc159. Toc34 and Toc159 isoforms comprise a subfamily of the GTPase superfamily and act as GTP-dependent receptors at the chloroplast surface. Distinct members of each occur in defined, substrate-specific TOC complexes. Toc75 (BAM) is conserved from prokaryotes and functions as the unique protein-conducting channel at the outer membrane (Andrès et al., 2010).

The Tic proteins include Tic110, Tic44, Tic22 and Tic20. Tic110 (IEP110; IAP100) is a 996 aa protein with one or two probable, N-terminal, hydrophilic TMSs. They form oligomeric channels in the inner membrane. Tic110 is also called PIRAC (protein-import-related anion channel). It is a 50 picoSiemen anion channel that becomes inactivated during protein transport via a mechanism that requires both a functional transit peptide in the transported protein and stromal ATP. It is believed to be the protein import channel in the inner chloroplast membrane.

Other Tic components, Tic22, Tic20, and Tic55 may function in preprotein recognition/conduction via the Tic110 channel. Tic22 and Tic20 have homologues in various plants and in Synechocystis sp. (286 aas; gbD64003 and 160 aas; gbD90906, respectively). The driving force for inner membrane translocation may involve ATP hydrolysis by stromal chaperones, Hsp93, Hsp70, ClpC and Cpn60. Several other Tic subunits are believed to function in regulation. The 'redox regulon' (Tic62, Tic55, and Tic32) is involved in regulation of protein import via the metabolic redox status of the chloroplast. Regulation can additionally occur via thioredoxins (Tic110 and Tic55) or via the calcium/calmodulin network (Tic110 and Tic32) (Kovács-Bogdán et al., 2010).

The Tic and Toc complexes in the inner and outer membranes, respectively, may form independently, but they probably form a single supercomplex in the presence of a substrate preprotein by forming contact sites between the two membranes. Some evidence suggests that each complex can function in protein transport independently of the other when contact sites are disrupted. The complex is about one megadalton in size (Kikuchi et al., 2009). TOC receptor dimerization may participate in the initiation of membrane translocation during protein import into chloroplasts (Lee et al., 2009). Distant uncharacterized homologues in bacteria of several Tic and Toc proteins have been identified, suggesting a bacterial origin for some of these proteins, but the functions of the bacterial homologues are in general not known (B. Buyuktimkin and M. Saier, unpublished observations).

Cryptophytes, unicellular algae, evolved by secondary endosymbiosis and contain plastids surrounded by four membranes. In contrast to cyanobacteria and red algae, their phycobiliproteins do not assemble into phycobilisomes and are located within the thylakoid lumen instead of the stroma. Two gene families encode phycoerythrin α and light-harvesting complex proteins from an expressed sequence tag library of the cryptophyte, Guillardia theta (Gould et al., 2007). The proteins bear a bipartite topogenic signal responsible for the transport of nuclear encoded proteins via the ER into the plastid. More than half of them also carry an additional, third topogenic signal comprising a twin arginine motif, which is indicative of Tat (twin arginine transport-specific targeting signals). Import studies revealed different targeting properties of each individual part of the tripartite leader showing that phycoerythrin α is transported across the thylakoid membrane into the thylakoid lumen via the Tat pathway even if the 36 amino acid long bipartite topogenic signal precedes the actual twin arginine signal. Gould et al. (2007) provided the first experimental evidence of a protein being targeted across five biological membranes.

Tic20 forms a 1-megadalton complex at the inner membrane and directly interacts with translocating preproteins. Kikuchi et al. (2013) purified the 1-megadalton complex from Arabidopsis, comprising Tic20 and three other essential components, one of which is encoded by the enigmatic open reading frame ycf1 in the chloroplast genome. All four components, together with well-known TOC components, were found stoichiometrically associated with different translocating preproteins. When reconstituted into planar lipid bilayers, the purified complex formed a preprotein-sensitive channel. This complex is believed to constitute the general TIC translocon. Oh and Hwang 2014 summarized recent progress in the identification, functional characterization, and biogenesis of transporters and channels in the chloroplast envelope membranes.

The generalized transport reaction catalyzed by the chloroplast envelope protein import translocase is:

protein (cell cytoplasm) protein (chloroplast stroma)